MNXR185247: reaction in the MetaNetX namespace

Reaction: beta-D-galacturonate + D-galactose + L-rhamnopyranose + L-arabinofuranose = Rhamnogalacturonans-I
Not balanced or not checked.
Compounds:
- beta-D-galacturonate (MNXM1106181; chebi:85312), C6H9O7, charge -1, SMILES O=C([O-])[C@H]1O[C@@H](O)[C@H](O)[C@@H](O)[C@H]1O
- D-galactose (MNXM1108176; chebi:4139), C6H12O6, charge 0, SMILES OC[C@H]1OC(O)[C@H](O)[C@@H](O)[C@H]1O
- L-rhamnopyranose (MNXM1364300; chebi:62346), C6H12O5, charge 0, SMILES C[C@@H]1OC(O)[C@H](O)[C@H](O)[C@H]1O
- L-arabinofuranose (MNXM730692; chebi:6178), C5H10O5, charge 0, SMILES OC[C@@H]1OC(O)[C@H](O)[C@H]1O
- Rhamnogalacturonans-I (MNXM740404; seedM:cpd28101), C24H34O21*2, charge -2, SMILES [*]O[C@@H]1O[C@@H](C)[C@H](O)[C@@H](O)[C@H]1O[C@H]1O[C@H](C(=O)[O-])[C@H](O[C@@H]2O[C@@H](C)[C@H](O)[C@@H](O)[C@H]2O[C@H]2O[C@H](C(=O)[O-])[C@H](O[*])[C@H](O)[C@H]2O)[C@H](O)[C@H]1O

The same reaction in each source database:
- ModelSEED rxn43579: Rhamnogalacturonans-I = Galactose + D-Galacturonate + L-Rhamnose + L-Arabinofuranose
